TDP1 (tyrosyl-DNA phosphodiesterase 1)
Signalling relations curated in SPIKE. Organism: Homo sapiens.

Member of: BER complex (complex)
Upstream: ATR activates (+) TDP1 by phosphorylation [Stokes 2007, PMID 18077418] [Chiang 2010, PMID 20009512]
Upstream: DNA-PK activates (+) TDP1 by phosphorylation [Das 2009, PMID 19851285]
Upstream: ATM activates (+) TDP1 by phosphorylation [Das 2009, PMID 19851285]
Downstream: TDP1 activates (+) the regulation of End of the repair process by SSB, acting on SSB [Chiang 2010, PMID 20009512]
Interacts with: XRCC1 [PMID 19851285]; H2AX [PMID 19851285]; ATM [PMID 19851285]; LIG3 [PMID 15744309, 20009512]